a 5'-end (N(7)-methyl 5'-triphosphoguanosine)-guanosine in mRNA + S-adenosyl-L-methionine = a 5'-end (N(7)-methyl 5'-triphosphoguanosine)-(2'-O-methyl-guanosine) in mRNA + S-adenosyl-L-homocysteine + H(+)
Rhea reaction RHEA:60864

Left side:
- a 5'-end (N(7)-methyl 5'-triphosphoguanosine)-guanosine in mRNA: GENERIC:15683; reactive part a 5'-end (N(7)-methyl 5'-triphospho-guanosine)-guanosine residue (CHEBI:143975)
- S-adenosyl-L-methionine [S-adenosyl-L-methionine zwitterion]: CHEBI:59789; formula C15H23N6O5S, charge 1; SMILES C[S+](CC[C@H]([NH3+])C(=O)[O-])C[C@H]1O[C@@H](n2cnc3c(N)ncnc32)[C@H](O)[C@@H]1O
Right side:
- a 5'-end (N(7)-methyl 5'-triphosphoguanosine)-(2'-O-methyl-guanosine) in mRNA: GENERIC:15685; reactive part a 5'-end (N(7)-methyl 5'-triphospho-guanosine)-(2'-O-methyl-guanosine) residue (CHEBI:143977)
- S-adenosyl-L-homocysteine [S-adenosyl-L-homocysteine zwitterion]: CHEBI:57856; formula C14H20N6O5S, charge 0; SMILES Nc1ncnc2c1ncn2[C@@H]1O[C@H](CSCC[C@H]([NH3+])C(=O)[O-])[C@@H](O)[C@H]1O
- H(+) [hydron]: CHEBI:15378; formula H, charge 1; SMILES [H+]
Reaction SMILES (left to right): *O[C@H]1[C@@H](O)[C@H](N2/C=N\C3=C2N=C(N)NC3=O)O[C@@H]1COP(=O)([O-])OP(=O)([O-])OP(=O)([O-])OC[C@H]1O[C@@H](N2C=[N+](C)C3=C2N=C(N)NC3=O)[C@H](O)[C@@H]1O.C[S+](CC[C@H]([NH3+])C(=O)[O-])C[C@H]1O[C@@H](N2C=NC3=C2N=CN=C3N)[C@H](O)[C@@H]1O>>*O[C@H]1[C@@H](OC)[C@H](N2/C=N\C3=C2N=C(N)NC3=O)O[C@@H]1COP(=O)([O-])OP(=O)([O-])OP(=O)([O-])OC[C@H]1O[C@@H](N2C=[N+](C)C3=C2N=C(N)NC3=O)[C@H](O)[C@@H]1O.NC1=NC=NC2=C1N=CN2[C@@H]1O[C@H](CSCC[C@H]([NH3+])C(=O)[O-])[C@@H](O)[C@H]1O.[H+]
Status: approved, chemically balanced.
Gene Ontology function: GO:0004483 methyltransferase cap1 activity
Specific form of: a 5'-end (N(7)-methyl 5'-triphosphoguanosine)-(purine-ribonucleoside) in mRNA + S-adenosyl-L-methionine = a 5'-end (N(7)-methyl 5'-triphosphoguanosine)-(2'-O-methyl-purine-ribonucleoside) in mRNA + S-adenosyl-L-homocysteine + H(+) (RHEA:19617)

Literature: PMID:701282, PMID:1058472, PMID:21310715, PMID:833934, PMID:17606627, PMID:701281, PMID:12610118, PMID:629955
